Hoxa13: innate immunity interactions
Curated in InnateDB. Organism: Mus musculus.

- Hoxa13 physically interacts with Meis1 (physical interaction). two hybrid, PMID 16087734; coimmunoprecipitation, PMID 15617687
- Smad5 physically interacts with Hoxa13 (physical interaction). two hybrid, PMID 16087734